Reaction: sn-glycero-3-phospho-(1'-rac-glycerol) (MNXM1106891) + Acyl phosphatidylglycerol (n-C16:1) (MNXM7021) = 2-Acyl-sn-glycero-3-phosphoglycerol (n-C16:1) (MNXM3453) + Phosphatidylglycerol (dihexadec-9-enoyl, n-C16:1) (MNXM739991)
Not balanced or not checked.
Compounds:
- sn-glycero-3-phospho-(1'-rac-glycerol) (MNXM1106891; chebi:84515), C6H14O8P, charge -1, SMILES O=P([O-])(OCC(O)CO)OC[C@H](O)CO
- Acyl phosphatidylglycerol (n-C16:1) (MNXM7021; biggM:apg161), C54H98O11P, charge -1, SMILES CCCCCCC=CCCCCCCCC(=O)OCC(O)COP(=O)([O-])OCC(COC(=O)CCCCCCCC=CCCCCCC)OC(=O)CCCCCCCC=CCCCCCC
- 2-Acyl-sn-glycero-3-phosphoglycerol (n-C16:1) (MNXM3453; biggM:2agpg161)
- Phosphatidylglycerol (dihexadec-9-enoyl, n-C16:1) (MNXM739991; biggM:pg161), C38H70O10P, charge -1, SMILES CCCCCCC=CCCCCCCCC(=O)OCC(COP(=O)([O-])OCC(O)CO)OC(=O)CCCCCCCC=CCCCCCC

The same reaction in each source database:
- BiGG: Acyl phosphatidylglycerol (n-C16:1) + Glycerophosphoglycerol = 2-Acyl-sn-glycero-3-phosphoglycerol (n-C16:1) + Phosphatidylglycerol (dihexadec-9-enoyl, n-C16:1)

Names: Lysophospholipase L2 (acyltransferase, 2-acyl-glycerophosphoglycerol, n-C16:1)

Source identifiers: BiGG LPLIPAL2ATG161
MetaNetX MNXR101180
